iYL1228: Folate Metabolism
Organism: Klebsiella pneumoniae subsp. pneumoniae MGH 78578
6 reactions and 8 genes.

1. Glycolaldehyde dehydrogenase (GCALDD), EC 1.2.1.21
   Glycolaldehyde + H2O + Nicotinamide adenine dinucleotide → Glycolate C2H3O3 + 2 H+ + Nicotinamide adenine dinucleotide - reduced  (cytosol)
   Genes: aldA

2. Formyltetrahydrofolate deformylase (FTHFD), EC 3.5.1.10
   10-Formyltetrahydrofolate + H2O → Formate + H+ + 5,6,7,8-Tetrahydrofolate  (cytosol)
   Genes: purU

3. Glycine Cleavage System (GLYCL), EC 1.4.4.2, 1.8.1.4, 2.1.2.10
   Glycine + Nicotinamide adenine dinucleotide + 5,6,7,8-Tetrahydrofolate → CO2 + 5,10-Methylenetetrahydrofolate + Nicotinamide adenine dinucleotide - reduced + Ammonium  (cytosol)
   Genes: gcvH and lpdA and gcvP and gcvT

4. Methylenetetrahydrofolate dehydrogenase (NADP) (MTHFD), EC 1.5.1.5
   5,10-Methylenetetrahydrofolate + Nicotinamide adenine dinucleotide phosphate ⇌ 5,10-Methenyltetrahydrofolate + Nicotinamide adenine dinucleotide phosphate - reduced  (cytosol)
   Genes: folD

5. Methenyltetrahydrofolate cyclohydrolase (MTHFC), EC 3.5.4.9, 1.5.1.15
   H2O + 5,10-Methenyltetrahydrofolate ⇌ 10-Formyltetrahydrofolate + H+  (cytosol)
   Genes: folD

6. 5,10-methylenetetrahydrofolate reductase (NADH) (MTHFR2), EC 1.5.1.20
   2 H+ + 5,10-Methylenetetrahydrofolate + Nicotinamide adenine dinucleotide - reduced → 5-Methyltetrahydrofolate + Nicotinamide adenine dinucleotide  (cytosol)
   Genes: metF